Pathway figure: Pyrroloquinoline quinone promotes human mesenchymal stem cell-derived mitochondria to improve premature ovarian insufficiency in mice through the SIRT1/ATM/p53 pathway
Paper: Pyrroloquinoline quinone promotes human mesenchymal stem cell-derived mitochondria to improve premature ovarian insufficiency in mice through the SIRT1/ATM/p53 pathway. Shengjie Liu, et al. Stem Cell Res Ther. 2024;15(NA). PMC10998350, F5
Candidate Homo sapiens genes, from OCR of the figure and alias matching: ATM, SIRT1, TERF2

Caption: The mechanism of action for MSC-Mito therapy in conjunction with PQQ in chemotherapy-induced POI is as follows: PQQ facilitates MSC-Mito proliferation in cells and, in synergy with MSC-Mito, mitigates the elevated ROS levels induced by chemotherapy, thereby reducing mitochondrial damage. Simultaneously, this enhances the expression of SIRT1, upregulates TERF2 to promote DNA damage repair, suppresses ATM/p53 pathway activation, and reduces cellular apoptosis. Furthermore, SIRT1 upregulates PGC-1α, promoting mitochondrial biogenesis and maintaining cellular homeostasis
